MIIP: innate immunity interactions
Curated in InnateDB. Organism: Homo sapiens.

- EGR1 interacts with MIIP (physical association; MIIP dna). chromatin immunoprecipitation assay, monocyte, peripheral blood, PMID 19374776